Text mining of the figure suggests these Homo sapiens genes: HGF, TGFA, CXCL1, CXCL2, STAT3, CXCL5, CXCR4, MMP12, MMP13, EIF4E, ELF2, BCL2, MCL1, MSC

Caption: The role of neutrophils in TME. (A) γδ17 T cells which secret IL-17 can recruit neutrophils into TME to stimulate the angiogenesis by producing VEGF and MMP9. In addition, γδ17 T cells can produce G-CSF to expand, and polarize neutrophils to promote metastasis by suppressing cytotoxic CD8 T cells immunity. (B) eIF4E is phosphorylated by MNK1/2 to promote neutrophils survival and accumulation in TME due to increased expression of BCL2 and MCL1, which then promote metastasis. (C) Estradiol (E2) promotes N2 polarization of neutrophils via TGF-β1, thus causing cancer cells to be highly metastatic. (D) TNFα-activated MSCs promote metastasis via production of CXCL1, CXCL2, and CXCL5 to recruit CXCR2+ neutrophils, and then neutrophils activate tumor cells to express higher levels of metastasis-related genes including CXCR4, CXCR7, MMP12, MMP13, IL-6 and TGFβ. In addition, tumor cells secreted GM-CSF can induce neutrophils to produce HGF, which binds to c-Met on tumor cells to promote metastasis. (E) Tumor-derived GM-CSF induces PD-L1 expression on neutrophil via JAK-STAT3signaling pathway, and cancer-associated fibroblasts (CAFs) induce PD-L1 expression on neutrophils by IL6—STAT3 signaling pathway, both of which inhibit T-cell immunity. In addition, c-Kit+ neutrophils use fatty acid oxidative metabolism to support ROS production to mediate T cell suppression.
Paper: Neutrophil: A New Player in Metastatic Cancers. Mengyue Wu, et al. Front Immunol. 2020;11:565165. PMC7546851, F1
Pathway figure: Neutrophils in TME
